OptFlux repository model iLC915: Biomass Composition
Organism: Komagataella phaffii GS115
10 reactions and 3 genes.

reaction | equation | compartment | EC | gene rule | PMID
Free fatty acids (mmol/g) | 9.32 (9Z)-Octadecenoic acid_C18H34O2 + 5.787 (9Z,12Z)-Octadecadienoic acid_C18H32O2 + 0.928 Octadecanoic acid_C18H36O2 + 5.787 (9Z,12Z,15Z)-Octadecatrienoic acid_C18H30O2 + 4.696 Hexadecanoic acid_C16H32O2 + 1.679 (9Z)-Hexadecenoic acid_C16H30O2 -> Triacylglycerol_C6H5O6R3 | cytoplasm | - | - | -
Lipids (mmol/g) | 0.268 Sterols + 0.572 Triacylglycerol_C6H5O6R3 + 0.16 Phospholipids -> Lipids | cytoplasm | - | - | -
Biomass (g/gDW) | 0.37 Protein + 0.369 Carbohydrates + 0.0756 Lipids + 35.7 H2O_H2O + 0.0013 DNA + 0.0583 RNA + 35.7 ATP_C10H16N5O13P3 -> 35.7 ADP_C10H15N5O10P2 + Biomass + 35.7 Orthophosphate_H3PO4 | cytoplasm | - | - | -
Carbohydrates (mmol/g) | 0.026 alpha,alpha-Trehalose_C12H22O11 + 4.61 1,3-beta-D-Glucan + 0.458 Glycogen_C24H42O21 -> Carbohydrates | cytoplasm | - | - | -
DNA (mmol/g) | 1.18 dTMP_C10H15N2O8P + 0.82 dGMP_C10H14N5O7P + 1.18 dAMP_C10H14N5O6P + 0.82 dCMP_C9H14N3O7P -> DNA | cytoplasm | - | - | -
Polyphosphate synthesis (g/g) | 0.567 Polyphosphate2400 + 0.162 Polyphosphate530 + 0.162 Polyphosphate30700 + 0.108 Polyphosphate6500 -> Polyphosphate | vacuole | - | (PAS_chr1-4_0017 or PAS_chr2-2_0420) or PAS_chr2-1_0668 | -
Phospholipids (mmol/g) | 0.302 1-Phosphatidyl-D-myo-inositol_C11H17O13PR2 + 0.1 1,2-Diacyl-sn-glycerol 3-phosphate_C5H7O8PR2 + 0.1 Phosphatidylserine_C8H12NO10PR2 + 0.201 Cardiolipin_C13H18O17P2R4 + 6.451 Phosphatidylethanolamine_C7H12NO8PR2 + 11.69 Phosphatidylcholine_C10H18NO8PR2 -> Phospholipids | cytoplasm | - | - | -
RNA (mmol/g) | 0.7576 CMP_C9H14N3O8P + 0.7727 GMP_C10H14N5O8P + 0.7727 AMP_C10H14N5O7P + 1.0152 UMP_C9H13N2O9P -> RNA | cytoplasm | - | - | -
Proteins (mmol/g) | 0.135 L-Ornithine_C5H12N2O2 + 0.013 L-Cysteine_C3H7NO2S + 0.568 L-Serine_C3H7NO3 + 0.388 L-Aspartate_C4H7NO4 + 0.388 L-Asparagine_C4H8N2O3 + 0.943 L-Alanine_C3H7NO2 + 0.493 L-Valine_C5H11NO2 + 0.819 L-Glutamate_C5H9NO4 + 0.819 L-Glutamine_C5H10N2O3 + 0.268 L-Phenylalanine_C9H11NO2 + 0.595 L-Arginine_C6H14N4O2 + 0.617 L-Leucine_C6H13NO2 + 0.51 L-Threonine_C4H9NO3 + 0.188 L-Tyrosine_C9H11NO3 + 0.364 L-Isoleucine_C6H13NO2 + 0.124 L-Tryptophan_C11H12N2O2 + 0.324 L-Proline_C5H9NO2 + 0.559 L-Lysine_C6H14N2O2 + 0.158 L-Histidine_C6H9N3O2 + 0.629 Glycine_C2H5NO2 + 0.068 L-Methionine_C5H11NO2S -> Protein | cytoplasm | - | - | -
Sterols (mmol/g) | 2.34 Ergosterol_C28H44O + 0.04 Episterol_C28H46O + 0.1 Zymosterol_C27H44O + 0.04 Fecosterol_C28H46O + 0.01 Lanosterol_C30H50O -> Sterols | cytoplasm | - | - | -